Metabolic intermediates regulate Yersinia virulence
Environmental Regulation of Yersinia Pathophysiology. Shiyun Chen, et al. Front Cell Infect Microbiol. 2016;6:25. PMC4773443, F5

Metabolic intermediates regulate Yersinia virulence. Understanding the role of nucleotide-based second messengers in the regulation of Yersinia survival and virulence is still in its infancy. As determined from many studies in E. coli systems, three major regulatory molecules are known: (A) c-di-GMP, (B) cAMP and its receptor Crp, and (C) ppGpp and pppGpp [collectively known as (p)ppGpp]. Primary activation signals control diguanylate cyclase (GGDEF domain containing proteins) to generate c-di-GMP (A). Various effector molecules then interact with c-di-GMP to regulate gene expression, including Hms-mediated biofilm formation. Deactivating signals stimulate phosphodiesterase activity of proteins containing either EAL or HD-GYP domains, and this degradation pathway ensures that c-di-GMP levels are stringently controlled. Glucose availability and the phosphoenolpyruvate (PEP)—carbohydrate phosphotransferase system (PTS) control cAMP production by adenylate cyclase (AC) (B). Upon cAMP production when glucose is limiting, cAMP-CRP complexes form and this enhances RNAP holoenzyme binding to vast numbers of sensitive promoters including several secreted Yersinia virulence factors. Finally, various forms of starvation stimulates RelA-dependent and SpoT/acyl carrier protein (ACP)-dependent synthesis of (p)ppGpp (C). By direct binding to the RNA polymerase, (p)ppGpp can influence sigma factor competition for core RNAP, and through this affects transcription of a plethora of genes that in Yersinia includes the prominent Ysc-Yop plasmid-encoded T3SS.

Candidate Homo sapiens genes, from OCR of the figure and alias matching: HPR, CRP, RELA
